Relations of Homo sapiens ANKRD55 in Comparative Toxicogenomics Database, through Pathway Commons

ANKRD55 is affected by 17beta-estradiol [PMID 17404688]; 4,4'-sulfonyldiphenol [PMID 31601247]; Arsenic [PMID 25304211]; aldehyde [PMID 25014914]; benzo[a]pyrene [PMID 27901495]; bisphenol A [PMID 28505145, 31601247]; butanal [PMID 26079696]; entinostat [PMID 27188386]; fulvestrant [PMID 31601247]; malathion [PMID 37047231]; pentanal [PMID 26079696]; poly(amido amine) [PMID 23806026]; progesterone [PMID 17404688]; propanal [PMID 26079696]; silicon dioxide [PMID 23806026]; urethane [PMID 28818685]; valproic acid [PMID 28001369]; venlafaxine hydrochloride [PMID 16341940].